Organism: Pseudomonas aeruginosa PAO1
Location: Cytoplasmic
General function: transport, protein secretion by the type II secretion system
Specific function: ATP binding, protein transporter activity

Gene Ontology
Component: type II protein secretion system complex
Function: ATP binding; protein transporter activity
Process: transport; protein secretion by the type II secretion system

Protein: HxcR probable type II secretion system protein (hxcR, PA0686)